Text mining of the figure suggests these Homo sapiens genes: ELL, TELM, MAL, MAK, DERA, ARC

Caption: Genes involved in interleukin (IL)-17 signaling pathway in pulmonary sarcoidosis PBMCs by KEGG. A graphical illustration of KEGG pathway analysis of DEGs (log2-fold change with FDR < 0.05) related to the IL-17 signaling pathway in pulmonary sarcoidosis PBMCs.
Paper: Transcriptome Analysis of Peripheral Blood Mononuclear Cells in Pulmonary Sarcoidosis. Keiichiro Yoshioka, et al. Front Med (Lausanne). 2022;9:822094. PMC8818883, F5
Pathway figure: Transcriptome Analysis of Peripheral Blood Mononuclear Cells in Pulmonary Sarcoidosis
